6-Geranylgeranyl-2,3-dimethylbenzene-1,4-diol (cpd31311) in ModelSEED biochemistry

formula C28H42O2, charge 0, mass 410.3185; SMILES CC(C)=CCC/C(C)=C/CC/C(C)=C/CC/C(C)=C/Cc1cc(O)c(C)c(C)c1O; InChIKey QFMVWSPTQOCGTB-TUZVQDLTSA-N

Synonyms: 2,3-dimethyl-5-[(2E,6E,10E)-3,7,11,15-tetramethylhexadeca-2,6,10,14-tetraen-1-yl]benzene-1,4-diol; 2,3-dimethyl-6-geranylgeranyl-1,4-benzoquinol; DMGGBQ

KEGG C20738; MetaCyc CPD-15834; ChEBI 75412

Formed in:
- S-Adenosyl-L-methionine + 2-methyl-6-geranylgeranyl-1,4-benzoquinol <=> S-Adenosyl-homocysteine + H+ + 6-Geranylgeranyl-2,3-dimethylbenzene-1,4-diol (rxn40447, EC 2.1.1.295)
Consumed in:
- 6-Geranylgeranyl-2,3-dimethylbenzene-1,4-diol => gamma-Tocotrienol (rxn40372)